QSOX2 (Homo sapiens): relations recorded in Comparative Toxicogenomics Database

QSOX2 is affected by 17beta-estradiol [PMID 23019147, 31614463]; 4,4'-sulfonyldiphenol [PMID 31601247]; FR900359 [PMID 37730182]; N-methyl-4-phenylpyridinium [PMID 24810058]; all-trans-retinoic acid [PMID 33167477]; benzo[a]pyrene [PMID 27901495]; bisphenol A [PMID 23019147, 30816183, 32528016, 32622090]; butan-1-ol [PMID 29432896]; butanal [PMID 26079696]; caffeine [PMID 35688186]; carbamazepine [PMID 25979313]; dicrotophos [PMID 28302478]; doxorubicin [PMID 29803840]; genistein [PMID 23019147]; ivermectin [PMID 32959892]; methotrexate [PMID 24449571]; nickel atom [PMID 25583101]; paracetamol [PMID 22230336, 33387578]; perfluorononanoic acid [PMID 32588087]; potassium chromate [PMID 22714537]; quercetin [PMID 35688186]; ribonucleotide; valproic acid [PMID 17292431, 25979313, 29154799].